VPS20 (SGD:S000004682)
GO-CAM causal activity model. Organism: Saccharomyces cerevisiae S288C.

Annotated activities:
- VPS20 acts in ATP export [mutant phenotype: PMID 26585826]
- VPS20 acts in intralumenal vesicle formation [genetic interaction: PMID 23444383]
- VPS20 acts occurs in cytosol; part of peroxisome organization [direct assay, mutant phenotype: PMID 29588378]
- VPS20 acts in late endosome to vacuole transport [mutant phenotype: PMID 12953057]
- VPS20 has protein binding; input SRN2 [physical interaction: PMID 15086794]
Other statements:
- VPS20 (located in cytoplasm) [direct assay: PMID 12194857]
- VPS20 (located in cytosol) [high throughput direct assay: PMID 26928762]
- VPS20 (located in endoplasmic reticulum) [direct assay: PMID 31273031]
- VPS20 (part of ESCRT III complex) [direct assay: PMID 12194857]